Druggable signaling cascades in vasculitogenic T cells
Cellular Signaling Pathways in Medium and Large Vessel Vasculitis. Ryu Watanabe, et al. Front Immunol. 2020;11:587089. PMC7544845, F6

Druggable signaling cascades in vasculitogenic T cells. Numerous signals converge to shape the activation patterns of T cells. In the case of vasculitis-inducing T cells, vasculitogenic antigens trigger the T cell receptor activation cascade. Several co-stimulatory signals adjust signal strength and duration and thus determine differentiation, effector functions and longevity of the T cell. CD28-dependent signaling regulates the metabolic program of vasculitogenic T cells. CD28-mediated signals activate mTORC1, thus determining T cell proliferation and lineage assignment. Persistent NOTCH signaling is a signature abnormality of vasculitogenic CD4+ T cells and regulates tissue invasiveness. Cytokines modulating T cell function utilize the JAK-STAT signaling pathway. Disease-relevant cytokine signals derive from IL-2, IL-7, and, possibly, from type 1 interferon.

Possible Homo sapiens genes, matched automatically to the figure's text: IL2, NOTCH1, CD28, CD4, ZAP70, PTEN, PDK1, HES1
